iAM_Pf480: TCA cycle;Oxidative phosphorylation
Organism: Plasmodium falciparum 3D7
1 reaction and 3 genes.
The model file names no subsystems; reactions are grouped by the subsystem or pathway that their identifiers have in BiGG, VMH, KEGG or MetaCyc, so a group may be only a fragment of its pathway.

reaction | equation | compartment | EC | gene rule | PMID
SUCDH_q8_m: Succinate dehydrogenase (ubiquinone) | Ubiquinone-8 + Succinate <-> Fumarate + Ubiquinol-8 | mitochondria | - | SDHA [PF3D7_1034400] and SDHB [PF3D7_1212800] and SDH3 [PF3D7_0611100] | -